Integrin-mediated cell adhesion
Mus musculus pathway, WikiPathways WP6
This pathway was inferred from Homo sapiens pathway WP185(r21067)] with a 94% conversion rate.
Classified as: integrin mediated signaling pathway

Integrins are receptors that mediate attachment between a cell and the tissues surrounding it, which may be other cells or the extracellular matrix (ECM). They also play a role in cell signaling and thereby define cellular shape, mobility, and regulate the cell cycle.

Source: Wikipedia

Steps of the pathway (the order is not curated; it follows the arrows of the diagram):
1. Sorbs1 is linked to Vcl
2. Zyx is linked to Vasp
3. Tns1 is linked to Vcl
4. ITGB is linked to Actn1
5. ITGB is linked to Tln1
6. ITGB is linked to (Cav2, Cav3, Cav1)
7. ITGB is linked to Shc1
8. Tln1 is linked to Ptk2
9. Tln1 is linked to Capns1
10. Ptk2 -> Bcar1
11. Ptk2 -> Pik3r2
12. Bcar1 -> Crk
13. Crk -> Rapgef1
14. Rapgef1 -> (Rap1a, Rap1b)
15. (Rap1a, Rap1b) -> Mapk10
16. Mapk10 -> cell maintenance (dashed line)
17. Cdc42 -> PAK
18. PAK -> Mapk10
19. PAK is linked to Arhgef7
20. Pxn -> Bcar1
21. Pxn -> Git2
22. Pxn is linked to Ptk2
23. Git2 -> Arhgef7
24. Rac2 -> PAK
25. Rac2 -> cell motility (dashed line)
26. Pdpk1 -> (Akt3, Akt2, Akt1)
27. (Akt3, Akt2, Akt1) -> cell maintenance (dashed line)
28. CAPN -> Src
29. Src -> Ptk2
30. Ptk2 -> MEK
31. MEK -> ERK
32. ERK -> Mylk2
33. ERK -> cell proliferation (dashed line)
34. Mylk2 -> Myo (Myog)
35. Myo (Myog) is linked to F-actin
36. (Pik3r2, p110) -> signaling system; Phosphatidylinositiol
37. (Pik3r2, p110) -> (Akt3, Akt2, Akt1)
38. Rho -> PI5K
39. Rho -> (Rock1, Rock2)
40. PI5K -> signaling system; Phosphatidylinositiol
41. (Rock1, Rock2) -> MYO-P
42. MYO-P -> Myo (Myog)
43. Grb2 -> Sos1
44. Sos1 -> Hras1
45. Hras1 -> RAF
46. RAF -> MEK

Also drawn, without a connecting line: Dock1; Src; Csk; Rac1; Ilk; Rac3; Shc3; Fyn; Raf1; Map2k1; Mapk1; Braf; Map2k2; Mapk4; Araf; Map2k3; Mapk6; Map2k5; Mapk7; Map2k6; Mapk12; Itga1; Itga7; Itgae; Itgb1; Itgb7; Sepp1 (Selenop); Pak1; Capn1; Capn7; Itga2; Itga8; Itgad; Itgb2; Itgb8; Pak2; Capn2; Capn9; Itga3; Itga9; Itgal; Itgb3; Pak3; Capn3; Capn10; Itga4; Itga10; Itgam; Itgb4; Pak4; Capn5; Capn11; Itga5; Itga11; Itgav; Itgb5; Pak6; Capn6; Itga6; Itga2b; Itgax; Itgb6

Gene products (101): Itga4, Capn9, Actn1, Ilk, Ptk2, Itgb3, Itgae, Sos1, Zyx, Rap1a, Itgam, Crk, Itga7, Itgb7, Capn5, Itgad, Selenop, Rock1, Itgav, Itga3, Vcl, Rapgef1, Itga2b, Capn6, Rac2, Pxn, Pak6, Map2k1, Bcar1, Itgb4, Itgb8, Pdpk1, Capn3, Src, Dock1, Vav3, Braf, Cav2, Itgal, Araf, Capn11, Capn10, Itgax, Itga1, Fyn, Mapk10, Csk, Cav3, Rho, Hras, Mapk7, Cav1, Itgb6, Mapk6, Shc1, Itgb1, Capn2, Akt3, Map2k2, Pik3r2, Itga9, Tns1, Capn7, Itga5, Itga10, Raf1, Vav2, Cdc42, Map2k5, Capns1, Itgb2, Pak2, Map2k3, Mapk1, Sorbs1, Rap1b, Map2k6, Pak3, Itga2, Akt2, Capn1, Rac1, Rock2, Git2, Myog, Vasp, Itga6, Pak1, Akt1, Grb2, Itgb5, Itga8, Itga11, Arhgef7, Mylk2, Pak4, Mapk4, Mapk12, Rac3, Tln1, Shc3

Diagram labels: C3G; p130 Cas; ITGA; ECM; F-actin; PI3K; Integrin alpha; Integrin beta; CAPN; PAK
Notes on components:
- Capn9: CAPN9; calpain 9 (nCL-4) [EC:3.4.22.17
- Ilk: ILK; integrin-linked kinase [EC:2.7.1.-]
- Ptk2: PTK2; PTK2 protein tyrosine kinase 2 [EC:2.7.1.112
- Sos1: SOS1; son of sevenless homolog 1 (Drosophila)
- Rap1a: RAP1A; RAP1A member of RAS oncogene family
- Crk: CRK; v-crk sarcoma virus CT10 oncogene homolog (avian
- Capn5: CAPN5; calpain
- Sepp1 (Selenop): SEPP1; selenoprotein P plasma
- Rock1: ROCK1; Rho-associated coiled-coil containing protein kinase
- Vcl: VCL; vinculin
- Rapgef1: GRF2; guanine nucleotide-releasing factor 2 (specific for crk proto-oncogene
- Capn6: CAPN6; calpain 6 [EC:3.4.22.17]
- Rac2: RAC2; ras-related C3 botulinum toxin substrate 2 (rho family small GTP binding protein Rac2)
- Pxn: PXN; paxillin
- Pak6: PAK6; p21(CDKN1A)-activated kinase
- Map2k1: MAP2K1; mitogen-activated protein kinase kinase 1 [EC:2.7.1.-]
- Bcar1: BCAR1; breast cancer anti-estrogen resistance 1
- Pdpk1: PDPK1; 3-phosphoinositide dependent protein kinase-1 [EC:2.7.1.37]
- Capn3: CAPN3; calpain 3 (p94) [EC:3.4.22.17]
- Src: SRC; v-src sarcoma (Schmidt-Ruppin A-2) viral oncogene homolog (avian) [EC:2.7.1.112]
- Dock1: DOCK1; dedicator of cyto-kinesis
- Vav3: VAV3; vav 3 oncogene
- Braf: BRAF; v-raf murine sarcoma viral oncogene homolog B1 [EC:2.7.1.-]
- Cav2: CAV2; caveolin 2
- Araf: ARAF1; v-raf murine sarcoma 3611 viral oncogene homolog 1 [EC:2.7.1.-]
- Capn11: CAPN11; calpain 11 [EC:3.4.22.17]
- Capn10: CAPN10; calpain 10 [EC:3.4.22.17
- Fyn: FYN; FYN oncogene related to SRC FGR YES [EC:2.7.1.112]
- Csk: CSK; c-src tyrosine kinase [EC:2.7.1.112]
- Cav3: CAV3; caveolin 3
- Rho: RHO; rhodopsin (opsin 2 rod pigment) (retinitis pigmentosa 4 autosomal dominant)
- Mapk7: MAPK7; mitogen-activated protein kinase 7 [EC:2.7.1.-
- Cav1: CAV1; caveolin 1 caveolae protein 22kD
- Mapk6: MAPK6; mitogen-activated protein kinase 6 [EC:2.7.1.-]
- Shc1: SHC1; SHC (Src homology 2 domain containing) transforming protein 1
- Capn2: CAPN2; calpain 2 (m/II) large subunit [EC:3.4.22.17]
- Akt3: AKT3; v-akt murine thymoma viral oncogene homolog 3 (protein kinase B gamma) [EC:2.7.1.-]
- Map2k2: MAP2K2; mitogen-activated protein kinase kinase 2 [EC:2.7.1.-]
- Pik3r2: PIK3R2; phosphoinositide-3-kinase regulatory subunit polypeptide 2 (p85 beta)
- Capn7: CAPN7; calpain 7 [EC:3.4.22.17
- Raf1: RAF1; v-raf-1 murine leukemia viral oncogene homolog 1 [EC:2.7.1.-]
- Vav2: VAV2; vav 2 oncogene
- Cdc42: CDC42; cell division cycle 42 (GTP binding protein 25kD)
- Map2k5: MAP2K5; mitogen-activated protein kinase kinase 5 [EC:2.7.1.-]
- Capns1: CAPNS1; calpain small subunit 1 [EC:3.4.22.17]
- Pak2: PAK2; p21 (CDKN1A)-activated kinase 2 [EC:2.7.1.-]
- Map2k3: MAP2K3; mitogen-activated protein kinase kinase 3 [EC:2.7.1.-]
- Mapk1: MAPK1; mitogen-activated protein kinase 1 [EC:2.7.1.-]
- Sorbs1: SH3D5; SH3-domain protein 5 (ponsin
- Rap1b: RAP1B; RAP1B member of RAS oncogene family
- Map2k6: MAP2K6; mitogen-activated protein kinase kinase 6 [EC:2.7.1.-
- Pak3: PAK3; p21 (CDKN1A)-activated kinase 3 [EC:2.7.1.-]
- Akt2: AKT2; v-akt murine thymoma viral oncogene homolog 2 [EC:2.7.1.-]
- Capn1: CAPN1; calpain 1 (mu/I) large subunit [EC:3.4.22.17]
- Rac1: RAC1; ras-related C3 botulinum toxin substrate 1 (rho family small GTP binding protein Rac1)
- Rock2: ROCK2; Rho-associated coiled-coil containing protein kinase
- Git2: GIT2; G protein-coupled receptor kinase-interactor 2
- Vasp: VASP; vasodilator-stimulated phosphoprotein
- Pak1: PAK1; p21/Cdc42/Rac1-activated kinase 1 (STE20 homolog yeast) [EC:2.7.1.-]
- Akt1: AKT1; v-akt murine thymoma viral oncogene homolog 1 [EC:2.7.1.-]
- Grb2: GRB2; growth factor receptor-bound protein 2
- Arhgef7: ARHGEF7; Rho guanine nucleotide exchange factor (GEF) 7
- Mylk2: MYLK2; myosin light chain kinase 2 skeletal muscle [EC:2.7.1.117
- Pak4: PAK4; p21(CDKN1A)-activated kinase 4 [EC:2.7.1.-]
- Mapk4: MAPK4; mitogen-activated protein kinase 4 [EC:2.7.1.-]
- Mapk12: MAPK12; mitogen-activated protein kinase 12 [EC:2.7.1.-]
- Rac3: RAC3; ras-related C3 botulinum toxin substrate 3 (rho family small GTP binding protein Rac3)
- Tln1: TLN1; talin 1
- Shc3: SHC3; neuronal Sh
References:
- Sepulveda JL et al. (2005) Assembly and signaling of adhesion complexes. Curr Top Dev Biol. PMID 16125000